# Chloride/bicarbonate exchangers
Organism: Homo sapiens
Source: scConnect, family

Members (3):
- SLC26A3, SLC26A4, SLC26A6